# The Mechanosensitive Calcium Channel (MCA) Family (TC 1.A.87)

Transporter Classification Database family. Class 1: Channels/Pores; subclass 1.A: α-Type Channels. Superfamily: Leucine-rich Repeat-containing Domain (LRRD) Superfamily.

Mechano-sensitive channels of plants sense increases in tension induced by mechanical stimuli, such as touch, wind, turgor pressure and gravitation. Plant homologues of MscS bacterial mechano-sensitive channels are known which are gated by membrane tension. Two of them have been shown to be involved in the protection of osmotically stressed plastids in Arabidopsis thaliana (see TC# 1.A.23.4.4). Membrane tension is not a mediator of long-range intracellular signaling, but local variations in tension mediate distinct processes in sub-cellular domains (Shi et al. 2018). Lipid bilayer tensiometers have been used for the study of mechanosensitive ion channels (Pérez-Mitta and MacKinnon 2023). Heavy metal tolerance mechanisms of Brassica species have been reviewed (Shehzad et al. 2023).

Iida et al. (2013) identified another group of candidates for mechano-sensitive channels in Arabidopsis, named MCA1 and MCA2, whose homologues are exclusively found in plant genomes. MCA1 and MCA2 are composed of 421 and 416 amino acyl residues, respectively, share 73% identity in their amino acid sequences, and are not homologous to any other known ion channels or transporters. A structural study revealed that the N-terminal region (~173 amino acids) of both proteins is necessary and sufficient for Ca2+ influx activity. This region has one putative transmembrane segment containing an Asp residue whose substitution mutation abolished activity.Their physiological study suggested that MCA1, expressed at the root tip, is required for sensing the hardness of the agar medium or soil. In addition, MCA1 and MCA2 were shown to be responsible for hypo-osmotic shock-induced increases in [Ca2+]cyt . Thus, both proteins appear to be involved in the process of sensing mechanical stresses. Iida et al. (2013) discussed the possible roles of both proteins in sensing mechanical and gravitational stimuli. Several homologues may serve as receptors and regulatory proteins rather than ion channels, and several of these are included in this family in TCDB. Their roles as mechanosensitive plasma membrane Ca2+-permeable channels, such as OsMCA1and OsMCA2 in rice seems to allow them to play roles in the generation of reactive oxygen species and in hypo-osmotic signaling (Kurusu et al. 2012; Kurusu et al. 2012; Kurusu et al. 2012).

MCA proteins show various topologies. Several show a 1 + 3 TMS topology (subfamily 1) while others (subfamily 2) appear to have a 1 + 3 + 3 TMS topology, and still others have just 3 TMSs (subfamily 3). The 3 TMSs in these last mentioned proteins appear to correspond to the last 3 TMSs in subfamilies 1 and 2. The topologies of subfamilies 4 and 5 are not clear. There may be additional topological variations.

The FW2.2 gene is associated with the major Quantitative Trait Locus (QTL) governing fruit size in the tomato, and it acts by negatively controlling cell division during fruit development. FW2.2 belongs to a multigene family named the CELL NUMBER REGULATOR (CNR) family (Beauchet et al. 2021). The CNR proteins harbour the uncharacterized PLAC8 motif made of two conserved cysteine-rich domains separated by a variable region that are predicted to be transmembrane segments, and indeed FW2.2 localizes to the plasma membrane. Beauchet et al. 2021 reviewed the knowledge on PLAC8-containing CNR/FWL proteins in plants, which participate in plant organogenesis and the regulation of organ size, especially in fruits, and in cadmium resistance, ion homeostasis and/or Ca2+ signalling. Within the plasma membrane, FW2.2 and some CNR/FWL proteins are localized in microdomains. Hence FW2.2 and CNR/FWL could be involved in a transport function of signalling molecules across membranes, thus influencing organ growth via a cell-to-cell trafficking mechanism (Beauchet et al. 2021).

The generalized reaction reported to be catalyzed by MCA1 and MCA2 is:

Ca2+(out) → Ca2+ (in)

Nucleotide-binding, leucine-rich repeat receptors (NLRs) are major immune receptors in plants and animals. Upon activation, the Arabidopsis NLR protein ZAR1 forms a pentameric resistosome in vitro and triggers immune responses and cell death in plants. Bi et al. 2021 employed single-molecule imaging to show that the activated ZAR1 protein can form pentameric complexes in the plasma membrane. The ZAR1 resistosome displayed ion channel activity in Xenopus oocytes in a manner dependent on a conserved acidic residue Glu11 situated in the channel pore. Pre-assembled ZAR1 resistosome was readily incorporated into planar lipid-bilayers and displayed calcium-permeable cation-selective channel activity. The authors showed that activation of ZAR1 in the plant cell led to Glu11-dependent Ca2+ influx, perturbation of subcellular structures, production of reactive oxygen species, and cell death. Cations transported include The results thus support that the ZAR1 resistosome acts as a calcium-permeable cation channel to trigger immunity and cell death.

The plant innate immune system is composed of cell surface receptors, which perceive immunogenic molecular patterns derived from invading pathogens, and intracellular nucleotide-binding, leucine-rich repeat receptors (NLRs), which sense pathogen effectors that are delivered into the host cell intended to promote pathogenesis. Plant NLRs can be classified based on their variable N-terminal domains, thus those carrying a coiled coli (CC) domain are called CNLs, those carrying a Toll-interleukin 1 receptor (TIR) domain are referred to as TNLs, and those carrying an RPW8-like CC domain (CCR) are called RNLs. NLRs are also important innate immune sensors in animals. Upon activation, NLRs often form oligomeric complexes referred to as inflammasomes in animals and resistosomes in plants. Animal inflammasomes activate caspases to promote the maturation of gasdermin proteins, which form pores in the plasma membrane (PM) to trigger pyroptosis and immune responses. Activation of plant NLRs also leads to regulated cell death called the hypersensitive response (HR). ZAR1 is a CNL with a canonical CC domain that acts both as a sensor for pathogen effectors and an executor for signaling. ZAR1 is an ancient NLR that emerged more than 100 million years ago and is able to sense a growing number of pathogen effector proteins (Bi et al. 2021).

ZAR1 senses diverse effector proteins by associating with a class of homologous pseudokinases called ZRKs and a second class of kinases, PBLs. Prior to pathogen infection, ZAR1 interacts with various ZRKs in the resting state. Upon pathogen delivery of effectors into the plant cell, ZRKs in the pre-formed complexes further recruit PBL proteins that have been post-translationally modified by effectors to form ternary complexes. For example, AvrAC uridylylates the Arabidopsis PBL2 protein, giving rise to PBL2UMP, which is then recruited by RKS1/ZRK1 to form a ZAR1-RKS1-PBL2UMP complex which transports cations including Ca2+ (Bi et al. 2021). The channel is permeable to Na+, K+, Cs+, Mg2+ and Ca2+. The three proteins that comprise this complex are all members of TC family 1.A.87 as is ZRK1 of 351 aas and 2 TMSs (see TC# 1A 87.2.17).

The reaction catalyzed by the ZAR1-RKS1-PBL2UMP complex is:

cation (out) ⇋ cation (in)